1,2-Dihydroxynaphthalene-6-sulfonate
KEGG compound C16196

## Properties
- Formula: C10H8O5S
- Exact mass: 240.0092
- Mol weight: 240.2325

## Reactions
- 1,6-Naphthalenedisulfonic acid + Oxygen <=> 1,2-Dihydroxynaphthalene-6-sulfonate + Sulfite (R07682, EC 1.14.99.-)
- 2,6-Naphthalenedisulfonic acid + Oxygen <=> 1,2-Dihydroxynaphthalene-6-sulfonate + Sulfite (R07683, EC 1.14.99.-)
- 1,2-Dihydroxynaphthalene-6-sulfonate + Oxygen <=> (Z)-4-(2-Hydroxy-5-sulfonatophenyl)-2-oxo-3-butenoate (R07684, EC 1.13.11.-)

## Pathways
- Naphthalene degradation (map00626)

## Cross-references
- PubChem: 47205504
- NIKKAJI: J2.798.780J
